HOXB1 (homeobox B1)
Signalling relations curated in SPIKE. Organism: Homo sapiens.

Upstream: RARA regulates (effect not stated) HOXB1 by transcription regulation [Balmer 2005, PMID 16081280]
Interacts with: PBX1 (Y2H) [PMID 17145710]; PRL [PMID 10052460]